The Putative ABC4 (ABC4) Family (TC 9.B.325)

Transporter Classification Database family. Class 9: Incompletely Characterized Transport Systems; subclass 9.B: Putative transport proteins.

The Putative ABC4 (ABC4) Family

The members of this family exhibit a variety of topologies and sizes. They are annotated as ABC-4 proteins, suggesting that they function together with an ATPase of the ABC type. However most of the membrane proteins of this family are encoded within gene clusters that do not include an ABC-type ATPase, leading to doubt about this suggestion.

The members of this family include (1) proteins of about 230 aas and 5 TMSs, (2) larger proteins of about 450 aas with 9 TMSs in a 4 + 5 apparent TMS arrangement, where the 4 TMS domain does not appear to be similar to the 5 TMS domain, (3) 10 TMS proteins where the two halves, each with 5 TMSs, appear to be similar in sequence, each comprising a repeat unit, (4) 11TMS proteins in a 1 + 5 + 5 TMS arrangement and (5) variations on these topologies. It is the 5 TMS unit that is common to members of this family. Although the family is annotated as the ABC-4 family in NCBI and Pfam, there seems to be little evidence that these proteins function as ATP-driven transporters. The one publication suggesting a role as an ABC-type system is described in the next paragraph.

A transporter gene from Clostridium hathewayi of the 'ABC4 family' was cloned (Rafii and Park 2008). It had duplicated ATPase domains in addition to a transmembrane protein. Its deduced amino acid sequence has conserved functional domains with ATPase components of the multidrug efflux pump genes of several bacteria. Cloning this gene into C. perfringens and E. coli resulted in decreased sensitivities of these bacteria to fluoroquinolones. It also decreased the accumulation and increased the efflux of ethidium bromide from cells containing the cloned gene. Carbonyl cyanide-m-chlorophenylhydrazone (CCCP) inhibited both accumulation and efflux of ethidium bromide from these cells. The ATPase mRNA was overexpressed in the fluoroquinolone-resistant strain when exposed to ciprofloxacin (Rafii and Park 2008). The fact that CCCP inhibited ethidium efflux from these cells led to the possibility that the pmf rather than ATP hydrolysis provided the energy for transport. Thus, there is some doubt that these proteins function as ABC-type porters.